GMDS (Homo sapiens): relations recorded in Recon X
These relations were computed from reaction records, so a cited paper may support only one of the underlying steps.

GMDS catalyses a step that follows the step catalysed by CTH [PMID 8549746, 9451026, 10025667].
GMDS catalyses a step that precedes the step catalysed by GFUS [PMID 8910301, 9525924, 9603974, 23774504, 23922970].
GMDS controls consumption of GDP-alpha-D-mannose(2-) [PMID 9525924, 9603974, 23922970].
GMDS controls production of GDP-4-dehydro-6-deoxy-alpha-D-mannose(2-).